S-adenosyl-L-methionine biosynthesis in Staphylococcus aureus (strain bovine RF122 / ET3-1)

Class: Amino-acid biosynthesis

Sub-pathway: S-adenosyl-L-methionine from L-methionine
Step 1 of 1: S-adenosylmethionine synthase, gene metK (SAB1645c), UniProt Q2YTK1, EC 2.5.1.6
  L-methionine + ATP + H2O = S-adenosyl-L-methionine + phosphate + diphosphate [RHEA:21080]
  Cofactors: Mg(2+), K(+)
  Location: Cytoplasm
  Function: Catalyzes the formation of S-adenosylmethionine (AdoMet) from methionine and ATP. The overall synthetic reaction is composed of two sequential steps, AdoMet formation and the subsequent tripolyphosphate hydrolysis which occurs prior to release of AdoMet from the enzyme.
  Evidence for the pathway: by sequence model
